Gpr17 (MGI:MGI:3584514)
GO-CAM causal activity model. Organism: Mus musculus.

Annotated activities:
- Gpr17 acts causally upstream of or within negative regulation of inflammatory response to antigenic stimulus [mutant phenotype: PMID 20574000]